Relations of Homo sapiens SGMS2 in Comparative Toxicogenomics Database, through Pathway Commons
Gene-to-gene relations here were derived automatically, often by joining two papers through a shared chemical. They need not mean that one gene acts on the other.

SGMS2 has its expression controlled by INS [PMID 28628672]; NOG [PMID 27188386]; PIK3CA [PMID 20453058]; PPARA [PMID 19710929].
SGMS2 is affected by 2,3,7,8-tetrachlorodibenzodioxine [PMID 23152189]; 2-palmitoylglycerol [PMID 37199045]; 3-isobutyl-1-methyl-7H-xanthine [PMID 28628672]; 4,4'-sulfonyldiphenol [PMID 31601247]; Arsenic [PMID 32525701]; Delta(9)-tetrahydrocannabinol [PMID 29691375]; Lactic Acid [PMID 30851411]; S-(1,2-dichlorovinyl)-L-cysteine [PMID 35811015]; Silver [PMID 26014281]; Zinc deficiency [PMID 18593933]; aflatoxin B1 [PMID 22100608]; aristolochic acid A [PMID 33212167]; benzo[a]pyrene [PMID 27901495]; benzo[a]pyrene diol epoxide I [PMID 19150397]; bis(2-ethylhexyl) phthalate [PMID 31163220]; bisphenol A [PMID 25181051, 28628672, 31601247, 33476716, 36737804]; cadmium atom [PMID 35301059]; cisplatin [PMID 27392435, 27594783]; copper(II) sulfate [PMID 19549813]; crocidolite asbestos [PMID 18687144]; cyclosporin A [PMID 19770486, 20106945, 25562108, 27989131]; dexamethasone [PMID 28628672]; dicrotophos [PMID 28302478]; dorsomorphin [PMID 27188386]; entinostat [PMID 27188386].
SGMS2 is affected by ethyl methanesulfonate [PMID 23649840]; formaldehyde [PMID 20655997]; fulvestrant [PMID 31601247]; geldanamycin [PMID 26705709]; indometacin [PMID 28628672]; methyl methanesulfonate [PMID 23649840]; methylisothiazolinone [PMID 31629900]; methylmercury chloride [PMID 28001369]; methylparaben [PMID 31745603]; nickel atom [PMID 24768652, 25583101]; nickel sulfate [PMID 22714537]; paracetamol [PMID 21420995, 33387578]; pirinixic acid [PMID 19710929]; sodium dodecyl sulfate [PMID 31734321]; sulforaphane [PMID 26833863]; sunitinib [PMID 31533062]; trichostatin A [PMID 24935251, 26272509, 27188386]; triclosan [PMID 30510588]; urethane [PMID 28818685]; valproic acid [PMID 17292431, 23179753, 24383497, 24935251, 25979313, 26272509 and 2 more].